Receptor: lrp5
Organism: Danio rerio

Ligands in cell-cell communication lists:
apoeb (Apolipoprotein Eb): listed by ConnectomeDB2025; inferred from the human pair; PMID 9832610
dkk1b: listed by ConnectomeDB2025; inferred from the human pair; PMID 11448771
selenop: listed by ConnectomeDB2025; inferred from the human pair; PMID 37166989
sost: listed by ConnectomeDB2025; inferred from the human pair; PMID 15778503
tgm2b: listed by ConnectomeDB2025; inferred from the human pair; PMID 18405667
wnt1 (Protein Wnt-1): listed by ConnectomeDB2025; inferred from the human pair; PMID 11336703, 33545636
wnt10b (Protein Wnt-10b): listed by ConnectomeDB2025; inferred from the human pair; PMID 25802278
wnt16: listed by ConnectomeDB2025; inferred from the human pair; PMID 26861315
wnt2 (Protein Wnt-2): listed by ConnectomeDB2025; inferred from the human pair; PMID 33545636
wnt3: listed by ConnectomeDB2025; PMID 33236989
wnt3a: listed by ConnectomeDB2025; inferred from the human pair; PMID 11336703
wnt4: listed by ConnectomeDB2025; inferred from the human pair; PMID 31216173
wnt5a: listed by ConnectomeDB2025; inferred from the human pair; PMID 35295855
wnt7aa: listed by ConnectomeDB2025; inferred from the human pair; PMID 30304675
wnt7ba: listed by ConnectomeDB2025; inferred from the human pair; PMID 15923619, 33545636
wnt9a: listed by ConnectomeDB2025; inferred from the human pair; PMID 33545636
wnt9b: listed by ConnectomeDB2025; inferred from the human pair; PMID 22433869